ZNF676 (Homo sapiens): relations recorded in Comparative Toxicogenomics Database

ZNF676 is affected by 17beta-estradiol [PMID 23397585]; 2,3,7,8-tetrachlorodibenzodioxine [PMID 23397585]; 3,3',5-triiodo-L-thyronine [PMID 23397585]; 6-propyl-2-thiouracil [PMID 23397585]; Iopanoic acid [PMID 23397585]; aflatoxin B1 [PMID 22100608]; amiodarone [PMID 23397585]; cadmium dichloride [PMID 23397585]; dimethoate [PMID 23397585]; endosulfan [PMID 26615145]; enzacamene [PMID 23397585]; iodoacetic acid [PMID 23397585]; methimazole [PMID 23397585]; methoxychlor [PMID 23397585]; methylmercury compound [PMID 23397585]; pentanal [PMID 26079696].